Organism: Homo sapiens

Regulation collected from pathway and interaction resources:
hsa-miR-4537 targets the mRNA of [this gene product] [miRTarBase; PMID 34670480]
Binding partners, no direction known: CEP44 [HuRI, IntAct; PMID 25416956, 32296183]; CEP70 [HuRI, IntAct; PMID 25416956, 32296183]; FSD2 [HuRI, IntAct; PMID 25416956, 32296183]; KRT40 [HuRI, IntAct; PMID 25416956, 32296183]; KRTAP10-5 [HuRI, IntAct; PMID 25416956, 32296183]; KRTAP10-7 [HuRI, IntAct; PMID 25416956, 32296183]; KRTAP10-8 [HuRI, IntAct; PMID 25416956, 32296183]; KRTAP10-9 [HuRI, IntAct; PMID 25416956, 32296183]; KRTAP5-9 [HuRI, IntAct; PMID 25416956, 32296183]; MDFI [HuRI, IntAct; PMID 25416956, 32296183]; MID2 [HuRI, IntAct; PMID 25416956, 32296183]; PNMA2 [HuRI, IntAct; PMID 25416956, 32296183]; PRPF31 [HINT, IntAct; PMID 25910212, 25416956]; SMAD9 [HPRD, SPIKE; PMID 15231748, 16189514]; STX11 [HuRI, IntAct; PMID 25416956, 32296183]; TNS2 [HuRI, IntAct; PMID 25416956, 32296183]; TRAF1 [HuRI, IntAct; PMID 25416956, 32296183]; TRIM41 [HuRI, IntAct; PMID 25416956, 32296183]; TRIM54 [HuRI, IntAct; PMID 25416956, 32296183]; ZBTB8A [HuRI, IntAct; PMID 25416956, 32296183]

Intercellular roles and location: intracellular

Target: ZNF587
Identifier: Q96SQ5
Protein name: Zinc finger protein 587